C21orf91 (chromosome 21 open reading frame 91)
Signalling relations curated in SPIKE. Organism: Homo sapiens.

Interacts with: CCDC85B (Y2H) [PMID 16189514]; GRB2 (Y2H) [PMID 18624398]